Organism: Escherichia coli K-12 MG1655
General function: trans-translation-dependent protein tagging
Specific function: Binds specifically to the SsrA RNA (tmRNA) and is required for stable association of SsrA with ribosomes.

Gene Ontology
Function: cytoplasm; RNA binding; trans-translation-dependent protein tagging

Protein: SsrA-binding protein (smpB, b2620, UniProt P0A832)